Malbrancheamide biosynthetic pathway
Evolution of natural product biosynthesis in the bicyclo[2.2.2]diazaoctane containing fungal indole alkaloids. Amy E. Fraley, et al. FEBS J. ;287(7):1381-1402. PMC7317620, F1

Malbrancheamide biosynthetic pathway. The pathway includes nonribosomal peptide synthetase (NRPS) MalG, prenyltransferase MalE, intramolecular Diels-Alderase MalC, and flavin-dependent halogenase MalA. MalG and MalC require nicotinamide adenine dinucleotide phosphate (NADPH) cofactor for catalysis, while MalA requires the reduced flavin adenine dinucleotide (FADH2) cofactor provided by a reductase partner. MalE prenylates the indole C2 position with a prenyl group provided by dimethylallyl pyrophosphate (DMAPP).
